Causal activity model. Organism: Homo sapiens.

1. G protein-coupled receptor activity, enabled by CASR [direct assay: PMID 38632411]
   input: GNAQ [PMID 38632411]; GNAI1 [PMID 38632411]
   occurs in: plasma membrane (part of parathyroid gland) [PMID 26386835]
   part of: intracellular calcium ion homeostasis [PMID 38632411]
   small-molecule activator (+): calcium(2+) (located in extracellular region)
   directly positively regulates (+) step 3 (GNAQ G protein activity) [direct assay: PMID 37963465]; step 2 (GNAI1 G protein activity) [direct assay: PMID 38632411]

2. G protein activity, enabled by GNAI1 [direct assay: PMID 15331768]
   occurs in: plasma membrane (part of parathyroid gland) [PMID 23027904]
   part of: negative regulation of hormone secretion [PMID 38632411]
   indirectly negatively regulates (-) step 4 (PTH hormone activity) [direct assay: PMID 15331768]

3. G protein activity, enabled by GNAQ [direct assay: PMID 37991948]
   occurs in: plasma membrane (part of parathyroid gland) [PMID 19001095]
   part of: negative regulation of hormone secretion [PMID 38632411]
   indirectly negatively regulates (-) step 4 (PTH hormone activity) [direct assay: PMID 37991948]

4. hormone activity, enabled by PTH [direct assay: PMID 35932760]
   input: PTH1R [PMID 35932760]
   occurs in: extracellular region [PMID 4509319]
   part of: renal absorption [PMID 19423690]
   directly positively regulates (+) step 5 (PTH1R parathyroid hormone receptor activity) [direct assay: PMID 35932760]

5. parathyroid hormone receptor activity, enabled by PTH1R [direct assay: PMID 19674967]
   input: GNAS [PMID 35932760]
   occurs in: plasma membrane (part of distal tubule) [PMID 19674967]
   part of: G protein-coupled receptor signaling pathway (part of renal absorption) [PMID 27160269]
   directly positively regulates (+) step 6 (GNAS G protein activity) [direct assay: PMID 19674967]

6. G protein activity, enabled by GNAS [direct assay: PMID 10200251]
   occurs in: cytoplasmic side of plasma membrane (part of distal tubule) [PMID 12135370]
   part of: renal absorption [PMID 25219572]
   indirectly positively regulates (+) step 7 (PRKACA cAMP-dependent protein kinase activity) [direct assay: PMID 10200251]

7. cAMP-dependent protein kinase activity, enabled by PRKACA [direct assay: PMID 11029056]
   input: TRPV5 [PMID 28534087]
   occurs in: cytoplasm (part of distal tubule) [PMID 21085490, PMID 21812984]
   part of: renal absorption [PMID 28534087]
   directly positively regulates (+) step 8 (TRPV5 calcium channel activity) [direct assay: PMID 11029056]

8. calcium channel activity, enabled by TRPV5 [direct assay: PMID 18768590]
   occurs in: plasma membrane (part of distal tubule) [PMID 28534087]
   part of: calcium ion import across plasma membrane (part of renal absorption) [PMID 18768590]
Other statements:
- extracellular region

Gene products: CASR, GNAI1, GNAQ, GNAS, PRKACA, PTH, PTH1R, TRPV5

Model: PTH synthesis and delivery to renal distal tubule promotes calcium reabsorption (Human)